Pathway figure: Key enzymes and proteins in regulating biosynthesis of phenolic acids in FLJ
Paper: Genetic variation and metabolic pathway intricacy govern the active compound content and quality of the Chinese medicinal plantLonicera japonicathunb. Yuan Yuan, et al. BMC Genomics. 2012;13:195-195. PMC3443457, Figure 8

Caption: Key enzymes and proteins in regulating biosynthesis of phenolic acids in FLJ. Phenolic acids are produced from PEP by PAL, 4CL, and CHS. PK, 4CL, and HMGR are regulated by ATP. HMGR is related to phenolic acid and hyperoside. The biosynthesis of phenolic acids is coordinated closely with fatty acids. Converting glucose to PEP is regulated by bHLH. Abbreviations: CHS, chalcone synthase; 4CL, 4-coumarate-CoA ligase; PAL, phenylalanine ammonia-lyase; PK, pyruvate kinase; HMGR, 3-hydroxy-3-methylglutaryl-CoA reductase; FatB, fatty acyl-ACP thioesterase B; PEP, phosphoenolpyruvate; and Pyr, pyruvate.
